Pathway figure: Synthesis and Properties of Alpha-Mangostin and Vadimezan Conjugates with Glucoheptoamidated and Biotinylated 3rd Generation Poly(amidoamine) Dendrimer, and Conjugation Effect on Their Anticancer and Anti-Nematode Activities
Paper: PMC8951109
